Thiamine diphosphate biosynthesis in Proteus mirabilis (strain HI4320)

Class: Cofactor biosynthesis

Member: Thiazole synthase, gene thiG (PMI2781), UniProt B4EYU5, EC 2.8.1.10
  [ThiS sulfur-carrier protein]-C-terminal-Gly-aminoethanethioate + 2-iminoacetate + 1-deoxy-D-xylulose 5-phosphate = [ThiS sulfur-carrier protein]-C-terminal Gly-Gly + 2-[(2R,5Z)-2-carboxy-4-methylthiazol-5(2H)-ylidene]ethyl phosphate + 2 H2O + H(+) [RHEA:26297]
  Location: Cytoplasm
  Evidence for the pathway: by sequence model
Member: tRNA sulfurtransferase, gene thiI (PMI0097), UniProt B4EU34, EC 2.8.1.4
  [ThiI sulfur-carrier protein]-S-sulfanyl-L-cysteine + a uridine in tRNA + 2 reduced [2Fe-2S]-[ferredoxin] + ATP + H(+) = [ThiI sulfur-carrier protein]-L-cysteine + a 4-thiouridine in tRNA + 2 oxidized [2Fe-2S]-[ferredoxin] + AMP + diphosphate [RHEA:24176]
  [ThiS sulfur-carrier protein]-C-terminal Gly-Gly-AMP + S-sulfanyl-L-cysteinyl-[cysteine desulfurase] + AH2 = [ThiS sulfur-carrier protein]-C-terminal-Gly-aminoethanethioate + L-cysteinyl-[cysteine desulfurase] + A + AMP + 2 H(+) [RHEA:43340]
  Location: Cytoplasm
  Function: Catalyzes the ATP-dependent transfer of a sulfur to tRNA to produce 4-thiouridine in position 8 of tRNAs, which functions as a near-UV photosensor. Also catalyzes the transfer of sulfur to the sulfur carrier protein ThiS, forming ThiS-thiocarboxylate. This is a step in the synthesis of thiazole, in the thiamine biosynthesis pathway. The sulfur is donated as persulfide by IscS.
  Evidence for the pathway: by sequence model

Sub-pathway: thiamine phosphate from 4-amino-2-methyl-5-diphosphomethylpyrimidine and 4-methyl-5-(2-phosphoethyl)-thiazole
Step 1 of 1: Thiamine-phosphate synthase, gene thiE (PMI2778), UniProt B4EYU2, EC 2.5.1.3
  2-[(2R,5Z)-2-carboxy-4-methylthiazol-5(2H)-ylidene]ethyl phosphate + 4-amino-2-methyl-5-(diphosphooxymethyl)pyrimidine + 2 H(+) = thiamine phosphate + CO2 + diphosphate [RHEA:47844]
  2-(2-carboxy-4-methylthiazol-5-yl)ethyl phosphate + 4-amino-2-methyl-5-(diphosphooxymethyl)pyrimidine + 2 H(+) = thiamine phosphate + CO2 + diphosphate [RHEA:47848]
  4-methyl-5-(2-phosphooxyethyl)-thiazole + 4-amino-2-methyl-5-(diphosphooxymethyl)pyrimidine + H(+) = thiamine phosphate + diphosphate [RHEA:22328]
  Cofactors: Mg(2+)
  Function: Condenses 4-methyl-5-(beta-hydroxyethyl)thiazole monophosphate (THZ-P) and 2-methyl-4-amino-5-hydroxymethyl pyrimidine pyrophosphate (HMP-PP) to form thiamine monophosphate (TMP).
  Evidence for the pathway: by sequence model
